Reaction: 3-Carbamoyl-2-phenylpropionic acid = 5-Phenyl-1,3-oxazinane-2,4-dione + H2O
Mass and charge balanced.
Compounds:
- 3-Carbamoyl-2-phenylpropionic acid (MNXM6085; chebi:80589), C10H11NO4, charge 0, SMILES NC(=O)OCC(C(=O)O)C1=CC=CC=C1
- 5-Phenyl-1,3-oxazinane-2,4-dione (MNXM6125; chebi:80594), C10H9NO3, charge 0, SMILES O=C1NC(=O)C(C2=CC=CC=C2)CO1
- H2O (WATER; mnx:WATER), H2O, charge 0, SMILES [H]O[H]

The same reaction in each source database:
- KEGG: 5-Phenyl-1,3-oxazinane-2,4-dione + H2O <=> 3-Carbamoyl-2-phenylpropionic acid
- ModelSEED: H2O + 5-Phenyl-1,3-oxazinane-2,4-dione = H+ + 3-Carbamoyl-2-phenylpropionic acid

Names: R08311

Source identifiers: KEGG R08311, ModelSEED rxn12037
MetaNetX MNXR150208
